Snf1p/Snf4p/Gal83p complex
Organism: Saccharomyces cerevisiae S288C
Source: CYC2008 curated catalogue

Subunits:
1. GAL83
2. SNF1
3. SNF4

Method: Affinity Capture-Western
References: PMID 12393914